EC 3.6.1.B17: ATP-independent RNA helicase (BRENDA)
Reaction: In vitro the enzyme unwinds double-strandet RNA independently of ATP
Class: Hydrolases > Acting on acid anhydrides > In phosphorus-containing anhydrides
Synonyms: ATP-independent RNA annealing activity, ATP-independent RNA helicase, AtRH57, DEAD-box RNA helicase, DENV helicase, DENV NS3, nonstructural protein 3, NS3, NS3 helicase
KEGG pathways: Pyrimidine metabolism
MetaCyc pathways: UTP and CTP dephosphorylation I; pyrimidine deoxyribonucleotides biosynthesis from CTP; pyrimidine deoxyribonucleotides de novo biosynthesis I; pyrimidine deoxyribonucleotides de novo biosynthesis III; pyrimidine deoxyribonucleotides de novo biosynthesis IV

Hsu, Y.F.; Chen, Y.C.; Hsiao, Y.C.; Wang, B.J.; Lin, S.Y.; Cheng, W.H.; Jauh, G.Y.; Harada, J.J.; Wang, C.S. AtRH57, a DEAD-box RNA helicase, is involved in feedback inhibition of glucose-mediated abscisic acid accumulation during seedling development and additively affects pre-ribosomal RNA processing with high glucose (2014), Plant J., 77, 119-135.
Organisms: Arabidopsis thaliana, Arabidopsis thaliana Col-0
Protein: RH57 (Q84TG1) (gene AtRH57) [Arabidopsis thaliana, Arabidopsis thaliana Col-0]
Substrates and products: purified recombinant AtRH57-His protein unwinds double-stranded RNA independently of ATP in vitro, the enzyme AtRH57 might be an ATP-independent RNA helicase [Arabidopsis thaliana, Arabidopsis thaliana Col-0]
Function: evolution (enzyme AtRH57 belongs to class II DEAD-box RNA helicase gene family. AtRH57 contains a DESD sequence in motif II and is thus classified into the DExD group) [Arabidopsis thaliana]; malfunction (Arabidopsis thaliana T-DNA insertion mutant rh57-1 exhibits hypersensitivity to glucose and abscisic acid. The other two rh57 mutants also show glucose hypersensitivity similar to rh57-1, strongly suggesting that the Glc-hypersensitive feature of these mutants results from mutation of AtRH57. Mutants rh57-1 and rh57-3 display severely impaired seedling growth when grown in Glc concentrations higher than 3%. Transcripts of Glc-responsive genes are altered in rh57 mutants, rh57 mutants exhibit abscisic acid hypersensitivity and enhanced abscisic acid accumulation by Glc. Decreased processing of pre-rRNA products in rh57 mutants. rh57-1 mutants show resistance to antibiotics, e.g. streptomycin. Phenotypes, overview) [Arabidopsis thaliana]; metabolism (AtRH57 acts in a signaling network downstream of hexokinase 1, HXK1) [Arabidopsis thaliana]
Expression: up-regulated (the transcript of AtRH57 is significantly induced by abscisic acid, high Glc and salt) [Arabidopsis thaliana]
Localisation: nucleolus [Arabidopsis thaliana]; nucleus [Arabidopsis thaliana]
Source tissue: the enzyme is expressed in all Arabidopsis organs [Arabidopsis thaliana]; seedling [Arabidopsis thaliana]
Variants: construction of enzyme-deficient mutant rh57-1, the mutant is affected in the glucose metabolism and shows reduced function of protein synthesis, rh57-1 mutants show resistance to antibiotics, phenotypes, overview [Arabidopsis thaliana]
Temperature optimum: 30 °C (assay at) [Arabidopsis thaliana]
Cloning: gene AtRH57, quantitative RT-PCR enzyme expression analysis, overexpression of His-tagged enzyme in Escherichia coli, transient recombinant expression of EGFP-tagged enzyme in onion cells in the nucleus and nucleolus [Arabidopsis thaliana]
Purification: recombinant His-tagged enzyme from Escherichia coli [Arabidopsis thaliana]
Names used: ATP-independent RNA helicase [Arabidopsis thaliana]; AtRH57 [Arabidopsis thaliana]; DEAD-box RNA helicase [Arabidopsis thaliana]

Gebhard, L.G.; Kaufman, S.B.; Gamarnik, A.V. Novel ATP-independent RNA annealing activity of the Dengue virus NS3 helicase (2012), PLoS One, 7, e36244.
Organisms: Dengue virus, Dengue virus 16681
Protein: O09234 [Dengue virus, Dengue virus 16681]
Natural substrates and products: ATP + H2O -> ADP + phosphate [Dengue virus, Dengue virus 16681]; the enzyme preferentially binds single-stranded RNA, while showing low affinity for single or double-stranded DNA (dsDNA) molecules. In addition, enzyme DENV NS3 unwinds RNA duplexes with a 3' to 5' directionality, moving along a tracking RNA strand. The DENV enzyme displays low processivity, unwinds dsDNA molecules inefficiently, and exhibits an RNA triphosphatase activity. In contrast to the requirements for the helicase activity, the RNA annealing activity does not require ATP. Viral enzyme NS3 modulates viral and non-viral RNA structures [Dengue virus, Dengue virus 16681]
Substrates and products: ATP + H2O -> ADP + phosphate (best nucleotide substrate) [Dengue virus]; CTP + H2O -> CDP + phosphate [Dengue virus]; GTP + H2O -> GDP + phosphate [Dengue virus, Dengue virus 16681]; enzyme DENV NS3 contains ATP-dependent RNA helicase activity and ATP-independent RNA strand annealing activity, it establishes an ATP-dependent steady-state between RNA unwinding and strand annealing [Dengue virus, Dengue virus 16681]; UTP + H2O -> UDP + phosphate [Dengue virus, Dengue virus 16681]
Metals and ions: Mg2+ (required) [Dengue virus]
Activators (+): Single-stranded RNA (viral ATPases, including NS3 from flaviviruses, are stimulated by single-stranded RNA. At RNA saturation, an increase of 13.5fold and 9.6fold is achieved with respect to the basal activities for recombinant mutant NS3-FL and NS3-hel, respectively) [Dengue virus]
KM: the enzyme NS3 establishes an ATP-dependent steady-state between RNA unwinding and strand annealing, Michaelis Menten kinetics [Dengue virus]; 0.017 mM for ATP (mutant NS3-hel, pH 7.0, 30°C) [Dengue virus]; 0.031 mM for ATP (mutant NS3-FL, pH 7.0 , 30°C) [Dengue virus]
kcat: 2.2 s-1 for ATP (mutant NS3-FL, pH 7.0, 30°C) [Dengue virus]; 2.8 s-1 for ATP (mutant NS3-hel, pH 7.0, 30°C) [Dengue virus]
Function: the enzyme NS3 contains the viral serine protease at the N-terminus and ATPase, RTPase, and helicase activities at the C-terminus. Although the helicase domain, comprising amino acids 171 to 618, is an active enzyme, the protease domain has been proposed to have a modulatory role on the helicase and NTPase activities. RNA binding induces a conformational change in the NS3 to a closed form, while no changes in protein structure are observed in different nucleotide-bound states [Dengue virus]; physiological function (the participation of enzyme NS3, modulating the folding of cis-acting RNA elements by the dual RNA unwinding/annealing activities, provides an additional biological role for this viral protein) [Dengue virus]
Variants: D284A/E285A (site-directed mutagenesis, inactive mutant showing no ATP hydrolysis. A mutant NS3-hel carrying a two amino acid substitution (D284A-E285A) in the conserved motif II, which corresponds to the Mg2+ co-factor binding loop) [Dengue virus]; H51A (site-directed mutagenesis, the mutation in the protease catalytic site abolishes autoproteolysis of the enzyme) [Dengue virus]; generation of two recombinant variants of DENV NS3: the first single polypeptide mimics the NS2B-NS3 complex containing the full-length NS3 (618 amino acids) linked to the NS2B hydrophilic region (47 amino acids), this variant named NS3-FL, also carried a mutation in the protease catalytic site (H51A) to avoid autoproteolysis. The second variant NS3-hel represents a truncated NS3, containing the helicase domain (amino acids 171 to 618), ATPase/helicase defective NS3-hel mutant (NS3Amut) conserves the RNA annealing activity [Dengue virus]
pH optimum: 7 (assay at) [Dengue virus]
Temperature optimum: 25-30 °C (assay at) [Dengue virus]
Crystal structure: comparison of crystal structures of the full-length NS3 from Dengue virus and Hepatitis C virus indicates a major difference in the relative orientations between the protease and helicase domains in the two proteins. Specifically, a beta-strand in the HCV NS3 clamps the protease domain next to the helicase domain, thereby creating a compact conformational state that differs from the extended conformation observed in the DENV protein [Dengue virus]
Cloning: recombinant expression of His-tagged wild-type and mutant enzymes in Escherichia coli strain BL21(DE3) Rosetta pLac [Dengue virus]
Purification: recombinant His-tagged wild-type and mutant enzymes from Escherichia coli strain BL21(DE3) Rosetta pLac by nickel affinity chromatography, dialysis, and ultrafiltration [Dengue virus]
Names used: ATP-independent RNA annealing activity [Dengue virus]; DENV helicase [Dengue virus]; DENV NS3 [Dengue virus]; nonstructural protein 3 [Dengue virus]; NS3 [Dengue virus]; NS3 helicase [Dengue virus]

Tauchert, M.J.; Ficner, R. Structural analysis of the spliceosomal RNA helicase Prp28 from the thermophilic eukaryote Chaetomium thermophilum (2016), Acta crystallogr. Sect. F, 72, 409-416 .
Organisms: Thermochaetoides thermophila, Thermochaetoides thermophila DSM 1495
Protein: G0SBQ7 [Thermochaetoides thermophila, Thermochaetoides thermophila DSM 1495]
Metals and ions: Mg2+ (contains Mg2+) [Thermochaetoides thermophila]
Function: metabolism (the enzyme is a spliceosomal DEAD-box helicase which is involved in two steps of spliceosome assembly. It is required for the formation of commitment complex 2 in an ATP-independent manner) [Thermochaetoides thermophila]
Crystal structure: enzyme in complex with ADP, using 200 mM NaCl, 20% (w/v) PEG 4000, 100 mM Tris pH 8.0 [Thermochaetoides thermophila]
Cloning: expressed in Escherichia coli Rosetta 2 (DE3) cells [Thermochaetoides thermophila]
Purification: GSH Sepharose chromatography and Superdex 75 gel filtration [Thermochaetoides thermophila]
Names used: Prp28 [Thermochaetoides thermophila]

Li, T.F.; Hosmillo, M.; Schwanke, H.; Shu, T.; Wang, Z.; Yin, L.; Curry, S.; Goodfellow, I.G.; Zhou, X. Human norovirus NS3 has RNA Helicase and chaperoning activities (2018), J. Virol., 92, e01606-17 .
Organisms: Norwalk virus
Protein: genotype GI.1 HuNoV
Substrates and products: ATP + H2O -> ADP + phosphate; CTP + H2O -> CDP + phosphate (worst substrate); GTP + H2O -> GDP + phosphate (best substrate); the enzyme has both ATP-dependent RNA helicase activity that unwinds RNA helices from both 5'->3' and 3'->5' directions and ATP-independent RNA-chaperoning activity that can remodel structured RNAs and facilitate strand annealing. Moreover, the enzyme can facilitate viral RNA synthesis in vitro by norovirus polymerase; RNA helix + H2O -> ?; UTP + H2O -> UDP + phosphate
Metals and ions: Mg2+ (the ATPase activity of the enzyme is Mg2+ dependent (optimal at a 2 mM Mg2+))
Inhibitors (-): guanidine hydrochloride (guanidine hydrochloride inhibits the ATPase activity of the enzyme in a dose-dependent manner, while the addition of guanidine hydrochloride has no obvious effect on enzyme RNA-chaperoning activity); Mg2+ (inhibitory at concentrations higher than 2 mM)
Function: physiological function (the enzyme plays an important role in norovirus RNA replication)
pH optimum: 7.6
pH range: 6.8-8 (the enzyme is active between pH 6.8 and 8.0)
Names used: p41; protein NS3

Xia, H.; Wang, P.; Wang, G.C.; Yang, J.; Sun, X.; Wu, W.; Qiu, Y.; Shu, T.; Zhao, X.; Yin, L.; Qin, C.F.; Hu, Y.; Zhou, X. Human enterovirus nonstructural protein 2CATPase functions as both an RNA helicase and ATP-independent RNA chaperone (2015), PLoS Pathog., 11, e1005067 .
Organisms: Enterovirus A71
Substrates and products: DNA hybrid helix + H2O -> ? (least efficient substrate); the enzyme functions not only as an RNA helicase that 3'-to-5' unwinds RNA and DNA helices in an ATP-dependent manner, but also as an RNA chaperone that destabilizes helices bidirectionally and facilitates strand annealing and complex RNA structure formation independently of ATP; RNA hybrid helix + H2O -> ? (although the the enzyme unwinds the 3'-protruded helix in an ATP-dependent manner, it unwinds the 5'-protruded helix exactly like an RNA chaperone, which is able to unwind the helix in the absence of ATP, and increasing ATP concentrations cannot further enhance the helix unwinding); RNA-DNA hybrid with longer DNA strand + H2O -> ?; RNA-DNA hybrid with longer RNA strand + H2O -> ?
Metals and ions: Mg2+ (the enzyme requires the presence of Mg2+ to reach its optimal unwinding activity, it is still able to unwind a portion of the RNA helix in the absence of Mg2+ or any divalent ions); 2.5 mM Ca2+ is dispensable for the helix unwinding activity of the enzyme
Inhibitors (-): Mn2+ (2.5 mM Mn2+ blocks the helix unwinding by the enzyme); Zn2+ (0.5 mM Zn2+ completely blocks the helix unwinding by the enzyme)
Function: malfunction (when the enzyme helicase activity is impaired, enterovirus 71 RNA replication and virion production are mostly abolished in cells); physiological function (enzyme-mediated RNA remodeling plays a critical role in the enteroviral life cycle)
Subunits: x * 85000, recombinant enzyme, SDS-PAGE
Molecular weight: 600000 Da (gel filtration)
pH optimum: 7.5
Cloning: expressed in Escherichia coli or baculovirus-infected Sf9 insect cells
Purification: amylase affinity column chromatography
Names used: 2CATPase (functions as both an RNA helicase and ATP-independent RNA chaperone)